EPYC (Homo sapiens): relations recorded in Comparative Toxicogenomics Database
Gene-to-gene relations here were derived automatically, often by joining two papers through a shared chemical. They need not mean that one gene acts on the other.

EPYC is affected by 2,3,7,8-tetrachlorodibenzodioxine [PMID 11007951]; 5-fluorouracil [PMID 15205334]; Arsenic Trioxide [PMID 26705709]; CGP 52608 [PMID 28238834]; T-2 toxin [PMID 31863870]; aflatoxin B1 [PMID 27153756]; atrazine [PMID 22378314]; benzo[a]pyrene [PMID 22316170]; cadmium sulfate [PMID 12064557]; cycloheximide [PMID 11007951]; doxorubicin [PMID 15205334]; entinostat [PMID 27188386].
EPYC is in a complex with RORA.